Organism: Staphylococcus aureus (strain MW2)

Sub-pathway: malonyl-CoA from acetyl-CoA
Step 1 of 1: Acetyl-coenzyme A carboxylase carboxyl transferase subunit alpha, gene accA (MW1643), UniProt Q8NW60, EC 2.1.3.15
  N(6)-carboxybiotinyl-L-lysyl-[protein] + acetyl-CoA = N(6)-biotinyl-L-lysyl-[protein] + malonyl-CoA [RHEA:54728]
  Location: Cytoplasm
  Function: Component of the acetyl coenzyme A carboxylase (ACC) complex. First, biotin carboxylase catalyzes the carboxylation of biotin on its carrier protein (BCCP) and then the CO(2) group is transferred by the carboxyltransferase to acetyl-CoA to form malonyl-CoA.
  Evidence for the pathway: by sequence model
Step 1 of 1: Acetyl-coenzyme A carboxylase carboxyl transferase subunit beta, gene accD (MW1644), UniProt Q8NW59, EC 2.1.3.15
  N(6)-carboxybiotinyl-L-lysyl-[protein] + acetyl-CoA = N(6)-biotinyl-L-lysyl-[protein] + malonyl-CoA [RHEA:54728]
  Cofactors: Zn(2+)
  Location: Cytoplasm
  Evidence for the pathway: by sequence model

Pathway: malonyl-CoA biosynthesis (lipid metabolism) in Staphylococcus aureus (strain MW2).
